ddx4 (ZFIN:ZDB-GENE-990415-272)
GO-CAM causal activity model. Organism: Danio rerio.

Annotated activities:
- ddx4 acts causally upstream of or within gonad development [expression pattern: PMID 15196960]
- ddx4 acts causally upstream of or within germ cell development [mutant phenotype: PMID 25257909]
- ddx4 acts causally upstream of or within regulation of meiotic cell cycle [mutant phenotype: PMID 25257909]
Other statements:
- ddx4 (located in P granule) [direct assay: PMID 18507824]